# ATP8A1
Type: protein
Organism: Homo sapiens
Identifier: Q9Y2Q0
Protein name: Phospholipid-transporting ATPase IA

Targets:
ATP8A1 is a component of ATP8A1-CDC50A P4-ATPase complex (complex). PMID 30509129
ATP8A1 is a component of ATP8A1-CDC50B P4-ATPase complex (complex). PMID 30509129